AT1G16900, Dol-P-Man:Man(6)GlcNAc(2)-PP-Dol alpha-1,2-mannosyltransferase (Arabidopsis thaliana)
============================================================

Lipid-related gene in the LIPID MAPS Proteome Database (LMP010163). Gene ID 838261. UniProt Q9FZ49.

Synonyms: F17F16.20
Alternate names: Dol-P-Man:Man(6)GlcNAc(2)-PP-Dol alpha-1,2-mannosyltransferase
EC Number: 2.4.1.259
Summary: curculin-like (mannose-binding) lectin family protein, very low similarity to Ser Thr protein kinase GI:2598067 from (Zea mays); contains Pfam lectin (probable mannose binding) domain PF01453 but not the protein kinase domain of the Z. mays protein
Catalytic Activity: Dolichyl beta-D-mannosyl phosphate + D-Man- alpha-(1->2)-D-Man-alpha-(1->2)-D-Man-alpha-(1->3)-(D-Man-alpha- (1->2)-D-Man-alpha-(1->3)-(D-Man-alpha-(1->6))-D-Man-alpha- (1->6))-D-Man-beta-(1->4)-D-GlcNAc-beta-(1->4)-D-GlcNAc- diphosphodolichol = D-Man-alpha-(1->2)-D-Man-alpha-(1->2)-D-Man- alpha-(1->3)-[D-Man-alpha-(1->2)-D-Man-alpha-(1->3)-(D-Man-alpha- (1->2)-D-Man-alpha-(1->6))-D-Man-alpha-(1->6)]-D-Man-beta-(1->4)- D-GlcNAc-beta-(1->4)-D-GlcNAc-diphosphodolichol + dolichyl phosphate. {ECO:0000269 PubMed:20023196}.
Catalytic Activity: Dolichyl beta-D-mannosyl phosphate + D-Man- alpha-(1->2)-D-Man-alpha-(1->2)-D-Man-alpha-(1->3)-(D-Man-alpha- (1->3)-D-Man-alpha-(1->6))-D-Man-beta-(1->4)-D-GlcNAc-beta-(1->4)- D-GlcNAc-diphosphodolichol = D-Man-alpha-(1->2)-D-Man-alpha- (1->2)-D-Man-alpha-(1->3)-(D-Man-alpha-(1->2)-D-Man-alpha-(1->3)- D-Man-alpha-(1->6))-D-Man-beta-(1->4)-D-GlcNAc-beta-(1->4)-D- GlcNAc-diphosphodolichol + dolichyl phosphate. {ECO:0000269 PubMed:20023196}.
Function: Required for N-linked oligosaccharide assembly. Adds the seventh and the ninth mannose residues in an alpha-1,2 linkage onto the dolichol-PP-oligosaccharide precursors dolichol-PP- Man(6)GlcNAc(2) and dolichol-PP-Man(8)GlcNAc(2). {ECO:0000269 PubMed:20023196}.
Pathway: Protein modification; protein glycosylation.
Similarity: Belongs to the glycosyltransferase 22 family. {ECO:0000305}.
Subcellular Location: Endoplasmic reticulum membrane {ECO:0000305}; Multi-pass membrane protein {ECO:0000305}.
KEGG pathways: Metabolic pathways; N-Glycan biosynthesis
GO function: GDP-Man:Man3GlcNAc2-PP-Dol alpha-1,2-mannosyltransferase activity (NAS); alpha-1,2-mannosyltransferase activity (IGI); dol-P-Man:Man(6)GlcNAc(2)-PP-Dol alpha-1,2-mannosyltransferase activity (IEA); dol-P-Man:Man(8)GlcNAc(2)-PP-Dol alpha-1,2-mannosyltransferase activity (IEA); kinase activity (IEA)
GO process: ER-associated ubiquitin-dependent protein catabolic process (IGI); mannosylation (IGI); oligosaccharide-lipid intermediate biosynthetic process (NAS); protein glycosylation (IEA)
GO component: endoplasmic reticulum (IDA); integral component of membrane (IEA)
Domains: GPI mannosyltransferase